Automatic matches of the figure's words to Homo sapiens gene names (unchecked): STMN1, GSK3B, ADAM10, SIRT1, APOE, APP, TES

Caption: Schematic representation of how AD effectors contribute to neuronal dysfunction by modulating transcription. APP undergoes intramembrane proteolysis mediated by β- and γ-secretases to generate Aβ and AICD. The intracellular metabolite AICD binds Fe65, which promotes its nuclear translocation and the consequent interaction with the DNA. The AICD/Fe65/DNA complex controls the expression of Stathmin1 (STMN1), activates Neprilysin (NEP) promoter, and induces the expression of Glycogen Synthase Kinase 3β (GSK3β). The Aβ monomers, generated by APP cleavage, translocate to the nucleus and recognize a sequence in the promoter of genes involved in AD pathogenesis, including APP, BACE1, and APOE. Tau hyperphosphorylated aggregates result in an anomalous activation of transposable elements (TEs) and an aberrant CREB-regulated genes over-representation. When nuclear tau is dephosphorylated, it is involved in DNA protection against cellular stressors and the rearrangement of heterochromatin, enriched in noncoding RNAs. AD pathogenesis is characterized by abnormal tau hyperphosphorylation, causing tau detachment from DNA and the consequent loss of heterochromatin and anomalous noncoding RNAs expression. APOE ε4 binding to its receptor activates a noncanonical signaling pathway which triggers the APP transcription and Aβ40/42 production. When APOE ε4 interacts with DNA, it acts as a transcriptional repressor of Sirtuin1 (SirT1), a transcriptional activator of the α-secretase ADAM10 gene. (Red and blue arrows indicate the increase and the decrease in gene transcription respectively. Question mark (?) shows an unknown effect (activation or repression) of transcription).
Paper: Looking at Alzheimer’s Disease Pathogenesis from the Nuclear Side. Laura D’Andrea, et al. Biomolecules. 2021 Sep;11(9):1261. PMC8467578, F1
Pathway figure: Looking at Alzheimer’s Disease Pathogenesis from the Nuclear Side
